Kinetic measurements of one enzymatic reaction
Rhodococcus erythropolis: NDMA-dependent alcohol dehydrogenase (EC 1.1.99.36).
  forward direction; rate law Allosteric feedback inhibition; pH 7, 20 °C; Vmax 5.833e-05 mol s^-1 g^-1, concentration(N,N-Dimethyl-4-nitrosoaniline) 2.8e-05 M, Ki(1-Octanol) 0.00013 M, Km(1-Octanol) 5.9e-05 M, Vmax/Km(1-Octanol) 983.3 s^-1 g^-1, concentration(1-Octanol) 1e-06 to 0.2 M

Reaction: 1-Octanol + N,N-Dimethyl-4-nitrosoaniline <-> 1-Octanal + 4-(Hydroxylamino)-N,N-dimethylaniline (SABIO-RK)